MNXR193898: reaction in the MetaNetX namespace

Reaction: dTDP-beta-L-rhamnose + 6-O-acetyl-alpha-D-GlcNAc-PP-Und = alpha-L-Rha-(1->3)-alpha-D-GlcNAc6Ac-PP-Und + dTDP + H(+)
Mass and charge balanced.
EC numbers: 2.4.1

The same reaction in each source database:
- MetaCyc RXN-22416: dTDP-beta-L-rhamnose + 6-O-acetyl-alpha-D-GlcNAc-PP-Und => alpha-L-Rha-(1->3)-alpha-D-GlcNAc6Ac-PP-Und + dTDP + H+
